EC 3.4.22.56: caspase-3 (BRENDA) (part 13 of 13)
Reaction: strict requirement for an Asp residue at positions P1 and P4. It has a preferred cleavage sequence of Asp-Xaa-Xaa-Asp-/- with a hydrophobic amino-acid residue at P2 and a hydrophilic amino-acid residue at P3, although Val or Ala are also accepted at this position

Molecular weight:
- full-length proCPP32 has a molecular weight of 32000-33000 Da; Homo sapiens [Fernandes-Alnemri 1996]
- 13000 Da (x * 33000, precursor form, x * 29000, mature form processed at prodomain alone, i.e. large subunit, x * 13000, small subunit, SDS-PAGE); Danio rerio [Chakraborty 2006]
- 15000 Da (x * 15000, recombinant, active processed enzyme, SDS-PAGE, x * 35000, recombinant, inactive unprocessed enzyme, SDS-PAGE); Homo sapiens [McGonigal 2008]
- 29000 Da (x * 33000, precursor form, x * 29000, mature form processed at prodomain alone, i.e. large subunit, x * 13000, small subunit, SDS-PAGE); Danio rerio [Chakraborty 2006]
- 33000 Da (x * 33000, precursor form, x * 29000, mature form processed at prodomain alone, i.e. large subunit, x * 13000, small subunit, SDS-PAGE); Danio rerio [Chakraborty 2006]
- 35000 Da (x * 15000, recombinant, active processed enzyme, SDS-PAGE, x * 35000, recombinant, inactive unprocessed enzyme, SDS-PAGE); Homo sapiens [McGonigal 2008]
- 56300 Da (calculated from sequence); Macrobrachium nipponense [Sun 2017]
- 75000 Da (gel filtration); Solanum tuberosum [Fernandez 2015]

pH optimum:
- 7-8 (reaction with acetyl-DEVD-7-amido-4-methylcoumarin); Homo sapiens [Garcia-Calvo 1999]
- 7.2 (assay at); Homo sapiens [Valanne 2008]
- 7.4 (assay at); Homo sapiens, Mus musculus, Rattus norvegicus, Mammalia [Cheah 2009, McGonigal 2008, Colantonio 2008, Cao 2009, van Raam 2008, Jin 2009, Huang 2008b, Butkinaree 2008, Shimmyo 2008, Sun 2009, Bae 2009, Li 2008, Wu 2011, Du 2012, Van Kersavond 2019]
- 7.5 (assay at); Homo sapiens, Mus musculus, Rattus norvegicus, Larimichthys crocea [Ideo 2009, Calafat 2009, Cheng 2009, Wang 2010a, Chen 2011, Li 2011]
- 8 (assay at); Homo sapiens [Hsiao 2009]

Temperature optimum:
- 25 °C (assay at); Homo sapiens [Colantonio 2008, Li 2008, Wang 2010a]
- 35 °C (assay at); Rattus norvegicus [Chen 2011]
- 37 °C (assay); Homo sapiens [van Raam 2008]
- 37 °C (assay at); Homo sapiens, Mus musculus, Rattus norvegicus, Mammalia [Valanne 2008, Nomura 2008, Cheah 2009, Ideo 2009, Calafat 2009, Podichetty 2009, Cao 2009, Meier 2008, Chen 2009a, Jin 2009, Huang 2008b, Butkinaree 2008, Alam 2009, Hsiao 2009, Parish 2009, Shimmyo 2008, Shen 2008, Sun 2009, Bae 2009, Wu 2011, Du 2012, Van Kersavond 2019]

pI:
- 5.01 (calculated from sequence); Macrobrachium nipponense [Sun 2017]

Crystal structure:
- caspase-3 in complex with beta-strand urazole ring-containing irreversible peptidomimetic inhibitor compound-1, vapor diffusion, at 4°C, from 0.005 ml drops containing equal volumes of 16% ethanol, 0.1 M Tris buffer, pH 7.8, and the protein complex solution, X-ray diffraction structure determination and analysis at 2.0 A resolution, molecular replacement; Homo sapiens [Wang 2010a]
- co-crystals of the complex between recombinant human caspase-3 and azapeptide epoxide inhibitors are grown from hanging drops; Homo sapiens [Ganesan 2006b]
- complex of caspase-3 with (S)-5-[[5-(1-carboxymethyl-2-oxo-ethylcarbamoyl)pyridin-2-ylmethyl]sulfamoyl]-2-hydroxy-benzoic acid and (S)-5-[[5-[1-carboxylmethyl-3-(2-chlorobenzylsulfanyl)-2-oxo-propylcarbamoyl]thiophen-2-ylmethyl]sulfamoyl]-2-hydroxy-benzoic acid, hanging drop vapor diffusion method; Homo sapiens [Choong 2002]
- crystal structure of recombinant enzyme in complex with acetyl-Asp-Val-Ala-Asp fluoromethyl ketone, hanging and sitting drop vapor diffusion method; Homo sapiens [Mittl 1997]
- in complex with inhibitor Asp-Glu-Val-Asp-chloromethylketone; Homo sapiens [Ganesan 2006a]
- in complex with inhibitors acetyl-Asp-Glu-Val-Asp-aldehyde, acetyl-Val-Asp-Val-Ala-Asp-aldehyde, acetyl-Asp-Met-Gln-Asp-aldehyde; Homo sapiens [Fang 2006]
- recombinant enzyme in complex with inhibitors Ac-IEPD-Cho, Ac-WEHD-Cho, Ac-YVADCho, and Boc-D(OMe)-fluoromethyl ketone, caspase-3 is incubated at room temperature with the inhibitor at 10 to 20fold molar excess, followed by crystallization via the hanging-drop vapor diffusion method, 0.001 ml of 4 mg/ml protein in solution is mixed with an equal volume of mother liquid containing 100 mM sodium citrate, 5% glycerol, 10 mM DTT, and 14-18% PEG 6000, pH 6.5, 24 h at room temperature, X-ray diffraction structure determination and analysis at 1.9-2.6 A resolution, molecular replacement, modelling, overview; Homo sapiens [Fang 2009]

Cloning:
- CASP3, expression analysis in melanoma cells; Homo sapiens [Chen 2009a]
- caspase-3 expression analysis; Homo sapiens, Rattus norvegicus [Shen 2008, Teschendorf 2008]
- caspase-3 expression analysis in CLL cells; Homo sapiens [Bairey 2009]
- cloning of full-length cDNA of Lyccasp3, DNA and amino acid sequence determination and analysis, phylogenetic tree, real-time PCR expression analysis, functional recombinant expression in Escherichia coli strain BL21 (DE3); Larimichthys crocea [Li 2011]
- engineering of a light-activated human caspase-3 (Caspase-LOV) by exploiting its natural spring-loaded activation mechanism through rational insertion of the light-sensitive LOV2 domain that expands upon illumination. Using the tissue-specific expression system (UAS)-GAL4, Caspase-LOV is specifically expressed in three neuronal cell types: retinal, sensory, and motor neuron of Drosophila; Homo sapiens [Smart 2017]
- expressed in Escherichia coli; Macrobrachium nipponense [Sun 2017]
- expressed in Escherichia coli Transetta (DE3) cells; Homo sapiens [Liu 2013]
- expression in Escherichia coli; Danio rerio, Mammalia [Yabu 2001, Valencia 2007, Van Kersavond 2019]
- expression in Escherichia coli strain BL21(DE3); Homo sapiens [Fang 2009]
- expression of FLAG-tagged caspase-3 in DKD cells. Simultaneous expression of HA-procaspase-3 and HA-procaspase-7, EC 3.4.22.60, in DKD HeLa cells together with FLAG-caspase-3 or FLAG-caspase-7. HA-procaspase-3 is coimmunoprecipitated with FLAG-procaspase-3 but not with FLAG-procaspase-7. Similarly, HA-procaspase-7 is co-immunoprecipitated with FLAG-procaspase-7 but not with FLAG-procaspase-3; Homo sapiens [Nakatsumi 2010]
- expression of His6-tagged caspase-3 in Escherichia coli, effects of transiently-expressed VhhCasp31 and VhhCasp32 intrabodies on oxidative-stress-induced apoptosis in SHSY-5Y cells, overview; Homo sapiens [McGonigal 2008]
- from embryo; Danio rerio [Chakraborty 2006]
- GFP-tagged subunit and enzyme expression, the small subunit as well as the full-length caspase-3 display evident cytoplasm localization, while the large subunit and its truncated forms are distributed throughout the whole cell; Homo sapiens [Luo 2010]
- quantitative expression analysis in several ovarian and endometrial cancer cell lines by RT-PCR; Homo sapiens [Chan 2009]
- sequence encoding the caspase-3 catalytic domain (no prodomain) with a C-terminal hexa-His tag is inserted into vector pET-16b and expressed in Escherichia coli BL21; Homo sapiens [Aulabaugh 2007]
- the full-length caspase-3 gene containing an N-terminal 6His-tag is expressed in Escherichia coli; Homo sapiens [Lin 2017]

Purification:
- Mono-Q column chromatography and Superose 12 gel filtration; Solanum tuberosum [Fernandez 2015]
- Ni-NTA agarose column chromatography and Resource Q column chromatography; Homo sapiens [Liu 2013]
- recombinant enzyme from Escherichia coli by nickel affinity chromatography, ion exchange chromatography, and gel filtration; Homo sapiens [Fang 2009]
- recombinant enzyme, inclusion bodies produced in Escherichia coli; Homo sapiens [Ganesan 2006a]
- recombinant His6-tagged caspase-3 from Escherichia coli by nickel affinity chromatography; Homo sapiens [McGonigal 2008]
- upon purification and activation, caspase-3 subunits A and B are processed to yield the sequences S29GIS...IETD175 and S176GVD YFYH277-(H)7, the purified enzyme shows 90% of maximum activity; Homo sapiens [Wang 2010a]

Application:
- analysis (cell-permeable substrate N-acetyl-L-Asp-L-Glu-L-Val-L-Asp-NĀ-morpholinecarbonyl-rhodamine 110, high turnover rate and sensitivity both in enzyme solution and in living cells); Homo sapiens [Wang 2005]
- analysis (the highly cell-permeable caspase-3 substrate is obtained by linking a fluorogenic DNA-binding dye to the caspase-3 recognition sequence that renders the dye nonfunctional. On substrate cleavage, the dye is released and becomes highly fluorescent on binding to DNA. DEVD-NucView488 detects caspase-3 activation within a live-cell population much earlier and with higher sensitivity compared with other apoptosis reagents. Cells incubated with DEVD-NucView488 exhibit no toxicity and normal apoptotic progression. DEVD-NucView488 is an ideal substrate for kinetic studies of caspase-3 activation because it detects caspase-3 activity in real-time and also efficiently labels DNA in nuclei of caspase-3-activated cells for real-time fluorescent visualization of apoptotic morphology); Homo sapiens [Cen 2008]
- diagnostics (a simple biochemical assay of caspase-3 activity in blood, may be useful for predicting the disposition of drugs that undergo extensive conjugation and biliary elimination like silymarin in patients with liver disease, caspase-3 activity correlates with the amount of silymarin conjugates, e.g. silychristin and silybin A and B, and is 5fold higher in the HCV cirrhosis cohort, overview); Homo sapiens [Schrieber 2008]
- diagnostics (active caspase-3 immunostaining is considered as a highly reliable and specific morphological marker of early apoptosis); Homo sapiens [Du 2009]
- diagnostics (caspase-3 activity is a marker for apoptosis in gut epithelium, leading to impairment of the gastrointestinal mucosal barrier, that contributes to progression of HIV infection, immunohistochemical staining of cleaved caspase-3, overview); Homo sapiens [Epple 2009]
- diagnostics (caspase-3 activity is a marker for cell death, e.g. in microglia, overview); Rattus norvegicus [Kalm 2009]
- diagnostics (caspase-3 can act as apoptosis marker); Homo sapiens [Ideo 2009]
- diagnostics (caspase-3 is a helpful indicator of apoptosis induction, e.g. in mammary carcinomas); Rattus norvegicus [Jiang 2009]
- diagnostics (caspase-3 is a marker for apoptosis, e.g. useful in patients with urothelial carcinoma of the upper urinary tract, overview); Homo sapiens [Jeong 2009]
- diagnostics (caspase-3 is a marker of apoptotic cell death in embryonic fibroblasts, NIH-3T3 and WST-1 cells); Mus musculus [Barry 2009]
- drug development (caspase-3 ia a target for structure-based drug design approach); Homo sapiens [Wang 2010a]
- drug development (the VHH proteins, isolated from heavy chain antibody variable domain, i.e. VHH phage display library, are antagonist and agonist of apoptosis and could have potential for the development of therapeutics for neurodegenerative diseases and cancer, respectively); Homo sapiens [McGonigal 2008]
- medicine (PANDER-induced downregulation of cyclin-dependent kinase inhibitor 1A expression coupled with induced CASP3-activation may serve a central role in islet cell death and offers further insight into the mechanisms of cytokine-induced beta-cell apoptosis); Mus musculus [Burkhardt 2006]
- medicine (caspase 3-dependent apoptosis contributes to the pathogenesis of lethal West Nile virus encephalitis and suggests possible novel therapeutic targets to restrict injury of central nervous system); Mus musculus [Samuel 2007]
- medicine (during glutamte-induced apoptotic cell death, at least two mechanisms are involved: a caspase-3-dependent pathway and an enzyme-independent pathway using calpain and apoptosis inducing factor); Mus musculus [Zhang 2006]
- medicine (during glutamte-induced apoptotic cell death, glutamate induces activation of calpain, enzyme and translocation of mitochondrial apoptosis inducing factor AIF to cytosol and nuclei. These processes are inhibited/reversed by 17beta-estradiol and DELTA8,17beta-estradiol with the latter being more potent); Rattus norvegicus [Zhang 2006]
- medicine (geldanamycin limits caspase-3 expression and protects from organ injury by suppressing inducible nitric oxide synthase expression and apoptosome formation. Geldanamycin, therefore may prove useful as an adjuvant in fluids used to treat patients suffering blood loss); Mus musculus [Kiang 2007]
- medicine (in macrophages from arteriosclerotic carotid artery, presence of proapoptotic markers such as enzyme, poly(ADP-ribose) polymerase, apoptosis-inducing factor, c-Jun/AP-1, and proinflammatory markers such as macrophage migration inhibitory factor and cyclooxygenase-2. Colocalization of proapoptic markers and proinflammatory markers and oxidized low-density lipoproteins); Homo sapiens [Schlittenhardt 2005]
- medicine (induction of apoptosis with mitomycin-c in presence or absence of general caspase inhibitor benzoyl-Val-Ala-Asp-fluoromethylketone. Benzoyl-Val-Ala-Asp-fluoromethylketone prevents mitomycin-c-induced cell death. In contrast, specific inhibition of enzyme or caspase-7 in presence of mitomycin-c induces necrotic-like or paraptotic-like morphological changes but does not prevent cell death); Canis lupus familiaris [Clements 2005]
- medicine (light-activated caspase-3 can be used for precise ablation of neurons in vivo); Homo sapiens [Smart 2017]
- molecular biology (engineering of CHO cells for more robust cell lines includes reduction of apoptotic capase-3, overview); Cricetulus griseus [Dorai 2009]

Names used:
- caspase-3 belongs to the group of executioner caspases of the family of cysteine aspartyl proteases; Homo sapiens [Fang 2009]
- Cas-3; Homo sapiens [Yun 2014]
- CASP-3; Homo sapiens [Wu 2014]
- CASP3; Mus musculus, Homo sapiens [Burkhardt 2006, Chen 2009a]
- caspase 3; Mus musculus, Homo sapiens, Cricetulus griseus, Rattus norvegicus [Calafat 2009, Cao 2009, Dorai 2009, Harikumar 2009, Camelo 2009, Bondarava 2009, Chang 2009, Djordjevic 2010, Fouad 2010, Chang 2010, Chopra 2010, Fan 2010, Wu 2011]
- caspase-3; Mus musculus [Yi 2009]
- CgCaspase-3; Crassostrea gigas [Xu 2016]
- cystein aspartic-specific protease-3; Mus musculus [Jen 2009]
- cysteine aspartic acid-specific protease; Mus musculus, Homo sapiens [Jin 2009]
- DEVDase; Homo sapiens [Frydrych 2008, Nakatsumi 2010]
- Lyccasp3; Larimichthys crocea [Li 2011]
- Mncaspase-3c; Macrobrachium nipponense [Sun 2017]
- SBTc-3 (subtilisin-like protease with caspase-3 like enzymatic activity); Solanum tuberosum [Fernandez 2015]
- ZCASP3; Danio rerio [Valencia 2007]

References:
[Garcia-Calvo 1999] Garcia-Calvo, M.; Peterson, E.P.; Rasper, D.M.; Vaillancourt, J.P.; Zamboni, R.; Nicholson, D.W.; Thornberry, N.A. Purification and catalytic properties of human caspase family members (1999), Cell Death Differ., 6, 362-369.
[Fernandes-Alnemri 1996] Fernandes-Alnemri, T.; Armstrong, R.C.; Krebs, J.F.; Srinivasula, S.M.; Wang, L.; Bullrich, F.; Fritz, L.C.; Trapani, J.A.; Tomaselli, K.J.; Litwack, G.; Alnemri, E.S. In vitro activation of CPP32 and Mch3 by Mch4, a novel human apoptotic cysteine protease containing two FADD-like domains (1996), Proc. Natl. Acad. Sci. USA, 93, 7464-7469.
[Yabu 2001] Yabu, T.; Kishi, S.; Okazaki, T.; Yamashita, M. Characterization of zebrafish caspase-3 and induction of apoptosis through ceramide generation in fish fathead minnow tailbud cells and zebrafish embryo (2001), Biochem. J., 360, 39-47.
[Choong 2002] Choong, I.C.; Lew, W.; Lee, D.; Pham, P.; Burdett, M.T.; Lam, J.W.; Wiesmann, C.; Luong, T.N.; Fahr, B.; DeLano, W.L.; McDowell, R.S.; Allen, D.A.; Erlanson, D.A.; Gordon, E.M.; O'Brien, T. Identification of potent and selective small-molecule inhibitors of caspase-3 through the use of extended tethering and structure-based drug design (2002), J. Med. Chem., 45, 5005-5022.
[Mittl 1997] Mittl, P.R.E.; di Marco, S.; Krebs, J.F.; et al. Structure of recombinant human CPP32 in complex with the tetrapeptide acetyl-Asp-Val-Ala-Asp fluoromethyl ketone (1997), J. Biol. Chem., 272, 6539-6547.
[Wang 2005] Wang, Z.Q.; Liao, J.; Diwu, Z. N-DEVD-N-morpholinecarbonyl-rhodamine 110: novel caspase-3 fluorogenic substrates for cell-based apoptosis assay (2005), Bioorg. Med. Chem. Lett., 15, 2335-2338.
[Zhang 2006] Zhang, Y.; Bhavnani, B.R. Glutamate-induced apoptosis in neuronal cells is mediated via caspase-dependent and independent mechanisms involving calpain and caspase-3 proteases as well as apoptosis inducing factor (AIF) and this process is inhibited by equine estrogens (2006), BMC Neurosci., 7, 49.
[Schlittenhardt 2005] Schlittenhardt, D.; Schmiedt, W.; Bonaterra, G.A.; Metz, J.; Kinscherf, R. Colocalization of oxidized low-density lipoprotein, caspase-3, cyclooxygenase-2, and macrophage migration inhibitory factor in arteriosclerotic human carotid arteries (2005), Cell Tissue Res., 322, 425-435.
[Burkhardt 2006] Burkhardt, B.R.; Greene, S.R.; White, P.; Wong, R.K.; Brestelli, J.E.; Yang, J.; Robert, C.E.; Brusko, T.M.; Wasserfall, C.H.; Wu, J.; Atkinson, M.A.; Gao, Z.; Kaestner, K.H.; Wolf, B.A. PANDER-induced cell-death genetic networks in islets reveal central role for caspase-3 and cyclin-dependent kinase inhibitor 1A (p21) (2006), Gene, 369, 134-141.
[Clements 2005] Clements, K.M.; Burton-Wurster, N.; Nuttall, M.E.; Lust, G. Caspase-3/7 inhibition alters cell morphology in mitomycin-C treated chondrocytes (2005), J. Cell. Physiol., 205, 133-140.
[Ganesan 2006a] Ganesan, R.; Mittl, P.R.; Jelakovic, S.; Gruetter, M.G. Extended substrate recognition in caspase-3 revealed by high resolution X-ray structure analysis (2006), J. Mol. Biol., 359, 1378-1388.
[Fang 2006] Fang, B.; Boross, P.I.; Tozser, J.; Weber, I.T. Structural and kinetic analysis of caspase-3 reveals role for S5 binding site in substrate recognition (2006), J. Mol. Biol., 360, 654-666.
[Chakraborty 2006] Chakraborty, C.; Nandi, S.S.; Sinha, S.; Gera, V.K. Zebrafish caspase-3: molecular cloning, characterization, crystallization and phylogenetic analysis (2006), Protein Pept. Lett., 13, 633-640.
[Valencia 2007] Valencia, C.A.; Bailey, C.; Liu, R. Novel zebrafish caspase-3 substrates (2007), Biochem. Biophys. Res. Commun., 361, 311-316.
[Ganesan 2006b] Ganesan, R.; Jelakovic, S.; Campbell, A.J.; Li, Z.Z.; Asgian, J.L.; Powers, J.C.; Gruetter, M.G. Exploring the S4 and S1 prime subsite specificities in caspase-3 with aza-peptide epoxide inhibitors (2006), Biochemistry, 45, 9059-9067.
[Aulabaugh 2007] Aulabaugh, A.; Kapoor, B.; Huang, X.; Dollings, P.; Hum, W.T.; Banker, A.; Wood, A.; Ellestad, G. Biochemical and biophysical characterization of inhibitor binding to caspase-3 reveals induced asymmetry (2007), Biochemistry, 46, 9462-9471.
[Cen 2008] Cen, H.; Mao, F.; Aronchik, I.; Fuentes, R.J.; Firestone, G.L. DEVD-NucView488: a novel class of enzyme substrates for real-time detection of caspase-3 activity in live cells (2008), FASEB J., 22, 2243-2252.
[Kiang 2007] Kiang, J.G.; Bowman, P.D.; Lu, X.; Li, Y.; Wu, B.W.; Loh, H.H.; Tsen, K.T.; Tsokos, G.C. Geldanamycin inhibits hemorrhage-induced increases in caspase-3 activity: role of inducible nitric oxide synthase (2007), J. Appl. Physiol., 103, 1045-1055.
[Samuel 2007] Samuel, M.A.; Morrey, J.D.; Diamond, M.S. Caspase 3-dependent cell death of neurons contributes to the pathogenesis of West Nile virus encephalitis (2007), J. Virol., 81, 2614-2623.
[Valanne 2008] Valanne, A.; Malmi, P.; Appelblom, H.; Niemelae, P.; Soukka, T. A dual-step fluorescence resonance energy transfer-based quenching assay for screening of caspase-3 inhibitors (2008), Anal. Biochem., 375, 71-81.
[Nomura 2008] Nomura, M.; Takahashi, T.; Uesugi, A.; Tanaka, R.; Kobayashi, S. Inotodiol, a lanostane triterpenoid, from Inonotus obliquus inhibits cell proliferation through caspase-3-dependent apoptosis (2008), Anticancer Res., 28, 2691-2696.
[Cheah 2009] Cheah, Y.H.; Nordin, F.J.; Tee, T.T.; Azimahtol, H.L.; Abdullah, N.R.; Ismail, Z. Antiproliferative property and apoptotic effect of xanthorrhizol on MDA-MB-231 breast cancer cells (2009), Anticancer Res., 28, 3677-3689.
[Ideo 2009] Ideo, A.; Hashimoto, K.; Shimada, J.; Kawase, M.; Sakagami, H. Type of cell death induced by alpha-trifluoromethyl acyloins in oral squamous cell carcinoma (2009), Anticancer Res., 29, 175-181.
[Fang 2009] Fang, B.; Fu, G.; Agniswamy, J.; Harrison, R.W.; Weber, I.T. Caspase-3 binds diverse P4 residues in peptides as revealed by crystallography and structural modeling (2009), Apoptosis, 14, 741-752.
[McGonigal 2008] McGonigal, K.; Tanha, J.; Palazov, E.; Li, S.; Gueorguieva-Owens, D.; Pandey, S. Isolation and functional characterization of single domain antibody modulators of caspase-3 and apoptosis (2008), Appl. Biochem. Biotechnol., 157, 226-236.
[Yi 2009] Yi, J.Y.; Hirabayashi, Y.; Choi, Y.K.; Kodama, Y.; Kanno, J.; Han, J.H.; Inoue, T.; Yoon, B.I. Benzene activates caspase-4 and -12 at the transcription level, without an association with apoptosis, in mouse bone marrow cells lacking the p53 gene (2009), Arch. Toxicol., 83, 795-803.
[Calafat 2009] Calafat, M.; Larocca, L.; Roca, V.; Hauk, V.; Pregi, N.; Nesse, A.; Perez Leiros, C. Vasoactive intestinal peptide inhibits tumor necrosis factor-alpha-induced apoptotic events in acinar cells from non-obese diabetic mice submandibular glands (2009), Arthritis Res. Ther., 11, R53.
[Colantonio 2008] Colantonio, P.; Leboffe, L.; Bolli, A.; Marino, M.; Ascenzi, P.; Luisi, G. Human caspase-3 inhibition by Z-tLeu-Asp-H: tLeu(P2) counterbalances Asp(P4) and Glu(P3) specific inhibitor truncation (2008), Biochem. Biophys. Res. Commun., 377, 757-762.
[Podichetty 2009] Podichetty, A.K.; Faust, A.; Kopka, K.; Wagner, S.; Schober, O.; Schaefers, M.; Haufe, G. Fluorinated isatin derivatives. Part 1: synthesis of new N-substituted (S)-5-[1-(2-methoxymethylpyrrolidinyl)sulfonyl]isatins as potent caspase-3 and -7 inhibitors (2009), Bioorg. Med. Chem., 17, 2680-2688.
[Cao 2009] Cao, X.H.; Liao, Z.Y.; Wang, C.L.; Cai, P.; Yang, W.Y.; Lu, M.F.; Huang, G.W. Purification and antitumour activity of a lipopeptide biosurfactant produced by Bacillus natto TK-1 (2009), Biotechnol. Appl. Biochem., 52, 97-106.
[Dorai 2009] Dorai, H.; Kyung, Y.S.; Ellis, D.; Kinney, C.; Lin, C.; Jan, D.; Moore, G.; Betenbaugh, M.J. Expression of anti-apoptosis genes alters lactate metabolism of chinese hamster ovary cells in culture (2009), Biotechnol. Bioeng., 103, 592-608.
[van Raam 2008] van Raam, B.J.; Drewniak, A.; Groenewold, V.; van den Berg, T.K.; Kuijpers, T.W. Granulocyte colony-stimulating factor delays neutrophil apoptosis by inhibition of calpains upstream of caspase-3 (2008), Blood, 112, 2046-2054.
[Jiang 2009] Jiang, W.; Zhu, Z.; Thompson, H.J. Effects of physical activity and restricted energy intake on chemically induced mammary carcinogenesis (2009), Cancer Prev. Res. (Phila.), 2, 338-344.
[Chan 2009] Chan, Q.K.; Ngan, H.Y.; Ip, P.P.; Liu, V.W.; Xue, W.C.; Cheung, A.N. Tumor suppressor effect of follistatin-like 1 in ovarian and endometrial carcinogenesis: a differential expression and functional analysis (2009), Carcinogenesis, 30, 114-121.
[Meier 2008] Meier, M.; Nitschke, M.; Hocke, C.; Kramer, J.; Jabs, W.; Steinhoff, J.; Schutt, M. Insulin inhibits caspase-3 activity in human renal tubular epithelial cells via the PI3-kinase/Akt pathway (2008), Cell. Physiol. Biochem., 21, 279-286.
[Schrieber 2008] Schrieber, S.J.; Wen, Z.; Vourvahis, M.; Smith, P.C.; Fried, M.W.; Kashuba, A.D.; Hawke, R.L. The pharmacokinetics of silymarin is altered in patients with hepatitis C virus and nonalcoholic fatty liver disease and correlates with plasma caspase-3/7 activity (2008), Drug Metab. Dispos., 36, 1909-1916.
[Jen 2009] Jen, C.Y.; Lin, C.Y.; Leu, S.F.; Huang, B.M. Cordycepin induced MA-10 mouse Leydig tumor cell apoptosis through caspase-9 pathway (2009), Evid. Based. Complement Alternat. Med., 2009, 1-10.
[Epple 2009] Epple, H.J.; Schneider, T.; Troeger, H.; Kunkel, D.; Allers, K.; Moos, V.; Amasheh, M.; Loddenkemper, C.; Fromm, M.; Zeitz, M.; Schulzke, J.D. Impairment of the intestinal barrier is evident in untreated but absent in suppressively treated HIV-infected patients (2009), Gut, 58, 220-227.
[Jeong 2009] Jeong, I.G.; Kim, S.H.; Jeon, H.G.; Kim, B.H.; Moon, K.C.; Lee, S.E.; Lee, E. Prognostic value of apoptosis-related markers in urothelial cancer of the upper urinary tract (2009), Hum. Pathol., 40, 668-677.
[Chen 2009a] Chen, N.; Gong, J.; Chen, X.; Meng, W.; Huang, Y.; Zhao, F.; Wang, L.; Zhou, Q. Caspases and inhibitor of apoptosis proteins in cutaneous and mucosal melanoma: expression profile and clinicopathologic significance (2009), Hum. Pathol., 40, 950-956.
[Jin 2009] Jin, D.; Ojcius, D.M.; Sun, D.; Dong, H.; Luo, Y.; Mao, Y.; Yan, J. Leptospira interrogans induces apoptosis in macrophages via caspase-8- and caspase-3-dependent pathways (2009), Infect. Immun., 77, 799-809.
[Bairey 2009] Bairey, O.; Vanichkin, A.; Shpilberg, O. Arsenic-trioxide-induced apoptosis of chronic lymphocytic leukemia cells (2009), Int. J. Lab. Hematol., 32, e77-85.
[Harikumar 2009] Harikumar, K.B.; Kuttan, G.; Kuttan, R. Phyllanthus amarus inhibits cell growth and induces apoptosis in Dalton's lymphoma ascites cells through activation of caspase 3 and down regulation of bcl-2 (2009), Integr. Cancer Ther., 8, 190-194.
[Huang 2008b] Huang, H.S.; Lee, E.Y. Protein phosphatase-1 inhibitor-3 is an in vivo target of caspase-3 and participates in the apoptotic response (2008), J. Biol. Chem., 283, 18135-18146.
[Butkinaree 2008] Butkinaree, C.; Cheung, W.D.; Park, S.; Park, K.; Barber, M.; Hart, G.W. Characterization of beta-N-acetylglucosaminidase cleavage by caspase-3 during apoptosis (2008), J. Biol. Chem., 283, 23557-23566.
[Frydrych 2008] Frydrych, I.; Mlejnek, P. Serine protease inhibitors N-alpha-tosyl-L-lysinyl-chloromethylketone (TLCK) and N-tosyl-L-phenylalaninyl-chloromethylketone (TPCK) do not inhibit caspase-3 and caspase-7 processing in cells exposed to pro-apoptotic inducing stimuli (2008), J. Cell. Biochem., 105, 1501-1506.
[Alam 2009] Alam, M.M.; Mohammad, A.A.; Shuaib, U.; Wang, C.; Ghani, U.; Schwindt, B.; Todd, K.G.; Shuaib, A. Homocysteine reduces endothelial progenitor cells in stroke patients through apoptosis (2009), J. Cereb. Blood Flow Metab., 29, 157-165.
[Hsiao 2009] Hsiao, Y.P.; Huang, H.L.; Lai, W.W.; Chung, J.G.; Yang, J.H. Antiproliferative effects of lactic acid via the induction of apoptosis and cell cycle arrest in a human keratinocyte cell line (HaCaT) (2009), J. Dermatol. Sci., 54, 175-184.
[Barry 2009] Barry, G.M.; Breakwell, L.; Fragkoudis, R.; Attarzadeh-Yazdi, G.; Rodriguez-Andres, J.; Kohl, A.; Fazakerley, J.K. PKR acts early in infection to suppress Semliki Forest virus production and strongly enhances the type-I interferon response (2009), J. Gen. Virol., 90, 1382-1391.
[Parish 2009] Parish, S.T.; Wu, J.E.; Effros, R.B. Modulation of T lymphocyte replicative senescence via TNF-{alpha} inhibition: role of caspase-3 (2009), J. Immunol., 182, 4237-4243.
[Kalm 2009] Kalm, M.; Lannering, B.; Bjoerk-Eriksson, T.; Blomgren, K. Irradiation-induced loss of microglia in the young brain (2009), J. Neuroimmunol., 206, 70-75.
[Shimmyo 2008] Shimmyo, Y.; Kihara, T.; Akaike, A.; Niidome, T.; Sugimoto, H. Three distinct neuroprotective functions of myricetin against glutamate-induced neuronal cell death: involvement of direct inhibition of caspase-3 (2008), J. Neurosci. Res., 86, 1836-1845.
[Camelo 2009] Camelo, S.; Lajavardi, L.; Bochot, A.; Goldenberg, B.; Naud, M.C.; Brunel, N.; Lescure, B.; Klein, C.; Fattal, E.; Behar-Cohen, F.; de Kozak, Y. Protective effect of intravitreal injection of vasoactive intestinal peptide-loaded liposomes on experimental autoimmune uveoretinitis (2009), J. Ocul. Pharmacol. Ther., 25, 9-21.
[Shen 2008] Shen, L.; Zeng, S.; Chen, J.; Zhong, M.; Yang, H.; Yao, R.; Shen, H. E1A inhibits the proliferation of human cervical cancer cells (HeLa cells) by apoptosis induction through activation of HER-2/Neu/caspase-3 pathway (2008), Med. Oncol., 25, 222-228.
[Cheng 2009] Cheng, G.; Zhu, L.; Mahato, R.I. Caspase-3 gene silencing for inhibiting apoptosis in insulinoma cells and human islets (2009), Mol. Pharm., 5, 1093-1102.
[Sun 2009] Sun, M.; Zhao, Y.; Gu, Y.; Xu, C. Inhibition of nNOS reduces ischemic cell death through down-regulating calpain and caspase-3 after experimental stroke (2009), Neurochem. Int., 54, 339-346.
[Du 2009] Du, Y.; Li, C.; Hu, W.W.; Song, Y.J.; Zhang, G.Y. Neuroprotection of preconditioning against ischemic brain injury in rat hippocampus through inhibition of the assembly of GluR6-PSD95-mixed lineage kinase 3 signaling module via nuclear and non-nuclear pathways (2009), Neuroscience, 161, 370-380.
[Bondarava 2009] Bondarava, M.; Li, T.; Endl, E.; Wehner, F. alpha-ENaC is a functional element of the hypertonicity-induced cation channel in HepG2 cells and it mediates proliferation (2009), Pflugers Arch., 458, 675-687.
[Bae 2009] Bae, K.H.; Moon, C.W.; Lee, Y.; Park, T.G. Intracellular delivery of heparin complexed with chitosan-g-poly(ethylene glycol) for inducing apoptosis (2009), Pharm. Res., 26, 93-100.
[Li 2008] Li, C.; Wu, Z.; Liu, M.; Pazgier, M.; Lu, W. Chemically synthesized human survivin does not inhibit caspase-3 (2008), Protein Sci., 17, 1624-1629.
[Teschendorf 2008] Teschendorf, P.; Vogel, P.; Wippel, A.; Krumnikl, J.J.; Spoehr, F.; Boettiger, B.W.; Popp, E. The effect of intracerebroventricular application of the caspase-3 inhibitor zDEVD-FMK on neurological outcome and neuronal cell death after global cerebral ischaemia due to cardiac arrest in rats (2008), Resuscitation, 78, 85-91.
[Chang 2009] Chang, C.H.; Yu, F.Y.; Wang, L.T.; Lin, Y.S.; Liu, B.H. Activation of ERK and JNK signaling pathways by mycotoxin citrinin in human cells (2009), Toxicol. Appl. Pharmacol., 237, 281-287.
[Djordjevic 2010] Djordjevic, V.V.; Stojanovic, I.; Stankovic-Ferlez, D.; Ristic, T.; Lazarevic, D.; Cosic, V.; Djordjevic, V.B. Plasma nitrite/nitrate concentrations in patients with schizophrenia (2010), Clin. Chem. Lab. Med., 48, 89-94.
[Fouad 2010] Fouad, A.A.; Al-Sultan, A.I.; Yacoubi, M.T.; Gomaa, W. Ameliorative effects of telmisartan in diabetic rats with indomethacin-induced gastric ulceration (2010), Eur. J. Pharmacol., 637, 162-170.
[Chang 2010] Chang, C.H.; Chen, C.Y.; Chiou, J.Y.; Peng, R.Y.; Peng, C.H. Astaxanthine secured apoptotic death of PC12 cells induced by beta-amyloid peptide 25-35: its molecular action targets (2010), J. Med. Food, 13, 548-556.
[Chopra 2010] Chopra, K.; Tiwari, V.; Arora, V.; Kuhad, A. Sesamol suppresses neuro-inflammatory cascade in experimental model of diabetic neuropathy (2010), J. Pain, 11, 950-957.
[Fan 2010] Fan, L.L.; Sun, G.P.; Wei, W.; Wang, Z.G.; Ge, L.; Fu, W.Z.; Wang, H. Melatonin and doxorubicin synergistically induce cell apoptosis in human hepatoma cell lines (2010), World J. Gastroenterol., 16, 1473-1481.
[Wang 2010a] Wang, Z.; Watt, W.; Brooks, N.A.; Harris, M.S.; Urban, J.; Boatman, D.; McMillan, M.; Kahn, M.; Heinrikson, R.L.; Finzel, B.C.; Wittwer, A.J.; Blinn, J.; Kamtekar, S.; Tomasselli, A.G. Kinetic and structural characterization of caspase-3 and caspase-8 inhibition by a novel class of irreversible inhibitors (2010), Biochim. Biophys. Acta, 1804, 1817-1831.
[Luo 2010] Luo, M.; Lu, Z.; Sun, H.; Yuan, K.; Zhang, Q.; Meng, S.; Wang, F.; Guo, H.; Ju, X.; Liu, Y.; Ye, T.; Lu, Z.; Zhai, Z. Nuclear entry of active caspase-3 is facilitated by its p3-recognition-based specific cleavage activity (2010), Cell Res., 20, 211-222.
[Wu 2011] Wu, Y.; Wang, D.; Wang, X.; Wang, Y.; Ren, F.; Chang, D.; Chang, Z.; Jia, B. Caspase 3 is activated through caspase 8 instead of caspase 9 during H2O2-induced apoptosis in HeLa cells (2011), Cell. Physiol. Biochem., 27, 539-546.
[Chen 2011] Chen, G.; Gao, H.; Tang, J.; Huang, Y.; Chen, Y.; Wang, Y.; Zhao, H.; Lin, H.; Xie, Q.; Hong, K.; Li, J.; Yao, X. Benzamides and quinazolines from a mangrove actinomycetes Streptomyces sp. (No. 061316) and their inhibiting caspase-3 catalytic activity in vitro (2011), Chem. Pharm. Bull., 59, 447-451.
[Li 2011] Li, M.; Ding, Y.; Mu, Y.; Ao, J.; Chen, X. Molecular cloning and characterization of caspase-3 in large yellow croaker (Pseudosciaena crocea) (2011), Fish Shellfish Immunol., 30, 910-916.
[Nakatsumi 2010] Nakatsumi, H.; Yonehara, S. Identification of functional regions defining different activity in caspase-3 and caspase-7 within cells (2010), J. Biol. Chem., 285, 25418-25425.
[Du 2012] Du, R.H.; Cui, J.T.; Wang, T.; Zhang, A.H.; Tan, R.X. Trichothecin induces apoptosis of HepG2 cells via caspase-9 mediated activation of the mitochondrial death pathway (2012), Toxicon, 59, 143-150.
[Liu 2013] Liu, D.; Tian, Z.; Yan, Z.; Wu, L.; Ma, Y.; Wang, Q.; Liu, W.; Zhou, H.; Yang, C. Design, synthesis and evaluation of 1,2-benzisothiazol-3-one derivatives as potent caspase-3 inhibitors (2013), Bioorg. Med. Chem., 21, 2960-2967.
[Wu 2014] Wu, L.; Lu, M.; Yan, Z.; Tang, X.; Sun, B.; Liu, W.; Zhou, H.; Yang, C. 1,2-benzisothiazol-3-one derivatives as a novel class of small-molecule caspase-3 inhibitors (2014), Bioorg. Med. Chem., 22, 2416-2426.
[Yun 2014] Yun, N.; Lee, Y.M.; Kim, C.; Shibayama, H.; Tanimura, A.; Hamanaka, Y.; Kanakura, Y.; Park, I.S.; Jo, A.; Shin, J.H.; Ju, C.; Kim, W.K.; Oh, Y.J. Anamorsin, a novel caspase-3 substrate in neurodegeneration (2014), J. Biol. Chem., 289, 22183-22195.
[Fernandez 2015] Fernandez, M.B.; Daleo, G.R.; Guevara, M.G. Isolation and characterization of a Solanum tuberosum subtilisin-like protein with caspase-3 activity (StSBTc-3) (2015), Plant Physiol. Biochem., 86, 137-146.
[Xu 2016] Xu, J.; Jiang, S.; Li, Y.; Li, M.; Cheng, Q.; Zhao, D.; Yang, B.; Jia, Z.; Wang, L.; Song, L. Caspase-3 serves as an intracellular immune receptor specific for lipopolysaccharide in oyster Crassostrea gigas (2016), Dev. Comp. Immunol., 61, 1-12 .
[Sun 2017] Sun, S.; Xuan, F.; Fu, H.; Zhu, J.; Ge, X.; Wu, X. Molecular cloning, characterization and expression analysis of caspase-3 from the oriental river prawn, Macrobrachium nipponense when exposed to acute hypoxia and reoxygenation (2017), Fish Shellfish Immunol., 62, 291-302 .
[Lin 2017] Lin, B.; Zhu, M.; Wang, W.; Li, W.; Dong, X.; Chen, Y.; Lu, Y.; Guo, J.; Li, M. Structural basis for alpha fetoprotein-mediated inhibition of caspase-3 activity in hepatocellular carcinoma cells (2017), Int. J. Cancer, 141, 1413-1421 .
[Van Kersavond 2019] Van Kersavond, T.; Konopatzki, R.; Chakrabarty, S.; Blank-Landeshammer, B.; Sickmann, A.; Verhelst, S.H.L. Short peptides with uncleavable peptide bond mimetics as photoactivatable caspase-3 inhibitors (2019), Molecules, 24, E206 .
[Smart 2017] Smart, A.D.; Pache, R.A.; Thomsen, N.D.; Kortemme, T.; Davis, G.W.; Wells, J.A. Engineering a light-activated caspase-3 for precise ablation of neurons in vivo (2017), Proc. Natl. Acad. Sci. USA, 114, E8174-E8183 .